Organism: Homo sapiens

Regulation collected from pathway and interaction resources:
1. CRYAB (Alpha-crystallin B chain) activates [this gene product] [BioGRID, HINT, Lit-BM-17, SIGNOR; PMID 21173272, 12601044, 16274233, 22655036, 20621668]
2. Binding partners, no direction known: CRYAA [HINT, Lit-BM-17; PMID 12601044, 22655036]; [this gene product] [DIP, HINT; PMID 17923670, 10915766, 22655036, 23124202, 23670788, 31422822, 33264606, 38600176]

Intercellular roles and location: intracellular

Target: CRYGD
Identifier: P07320
Protein name: Gamma-crystallin D